MNXR112194: amino acid:2-oxo-acid aminotransferase

Reaction: a 2-oxo acid [side 1] + Amino acid (MNXM735845) [side 1] = a 2-oxo acid [side 2] + Amino acid (MNXM735845) [side 2]
Mass and charge balanced. Transport between compartments.
EC numbers: 2.6.1.-

The same reaction in each source database:
- KEGG R08679#1 (amino acid:2-oxo-acid aminotransferase): Amino acid [inside] + 2-Oxo acid [inside] <=> Amino acid [outside] + 2-Oxo acid [outside]
